Mid1 (MGI:MGI:1100537)
Organism: Mus musculus
Type: Gene Ontology causal activity model

Annotated activities:
- Mid1 acts causally upstream of or within negative regulation of microtubule depolymerization [genetic interaction: PMID 15070402]
- Mid1 has protein binding; input Mid1ip1 [physical interaction: PMID 15070402]
Other statements:
- Mid1 (located in cytoplasm) [direct assay: PMID 15070402]
- Mid1 (located in microtubule cytoskeleton) [direct assay: PMID 15070402]